IRAK2 mediated activation of TAK1 complex upon TLR7/8 or 9 stimulation

Organism: Homo sapiens
Source: Reactome R-HSA-975163

Although IRAK-1 was originally thought to be a key mediator of TRAF6 activation in the IL1R/TLR signaling (Dong W et al. 2006), recent studies showed that IRAK-2, but not IRAK-1, led to TRAF6 polyubiquitination (Keating SE et al 2007). IRAK-2 loss-of-function mutants, with mutated TRAF6-binding motifs, could no longer activate NF-kB and could no longer stimulate TRAF-6 ubiquitination (Keating SE et al 2007). Furthermore, the proxyvirus protein A52 - an inhibitor of all IL-1R/TLR pathways to NF-kB activation, was found to interact with both IRAK-2 and TRAF6, but not IRAK-1. Further work showed that A52 inhibits IRAK-2 functions, whereas association with TRAF6 results in A52-induced MAPK activation. The strong inhibition effect of A52 was also observed on the TLR3-NFkB axis and this observation led to the discovery that IRAK-2 is recruited to TLR3 to activate NF-kB (Keating SE et al 2007). Thus, A52 possibly inhibits MyD88-independent TLR3 pathways to NF-kB via targeting IRAK-2 as it does for other IL-1R/TLR pathways, although it remains unclear how IRAK-2 is involved in TLR3 signaling.
IRAK-2 was shown to have two TRAF6 binding motifs that are responsible for initiating TRAF6 signaling transduction (Ye H et al 2002).
PMID: 16831874, 12140561, 17878161

Part of: TRAF6 mediated induction of NFkB and MAP kinases upon TLR7/8 or 9 activation

Steps in order:

Reaction 1: IRAK2 induces TRAF6 oligomerization initiated from endosomal compartments
TRAF6:p-IRAK2 [endosome membrane] + 2 TRAF6 [cytosol] => p-IRAK2:oligo-TRAF6 [endosome membrane]
The mechanism by which IRAK-2 induces TRAF6 E3 ligase activity remains to be deciphered, but one possibility is that IRAK-2 may direct TRAF6 oligomerization.
Where:
  TRAF6:p-IRAK2 = complex of p-IRAK2, TRAF6
  p-IRAK2: with phosphorylated residue
  p-IRAK2:oligo-TRAF6 = complex of 2 TRAF6, TRAF6:p-IRAK2
PMID: 17878161
Follows, from another pathway: Dissociation of hp-IRAK1/or IRAK2:TRAF6-oligomer from the p-IRAK4 :oligo-Myd88:activated TLR7/8 or 9 complex (in TRAF6 mediated induction of NFkB and MAP kinases upon TLR7/8 or 9 activation)
Followed by: step 2

Reaction 2: Auto ubiquitination of oligo-TRAF6 bound to p-IRAK2 at endosome membrane
p-IRAK2:oligo-TRAF6 [endosome membrane] + 9 ubiquitin [cytosol] => p-IRAK2:K63-linked pUb oligo-TRAF6 [endosome membrane]
Catalysed by: p-IRAK2:oligo-TRAF6 [endosome membrane], ubiquitin-protein transferase activity (active unit: TRAF6) (EC 6.3.2.19)
TRAF6 possesses ubiquitin ligase activity and undergoes K-63-linked auto-ubiquitination after its oligomerization. In the first step, ubiquitin is activated by an E1 ubiquitin activating enzyme. The activated ubiquitin is transferred to a E2 conjugating enzyme (a heterodimer of proteins Ubc13 and Uev1A) forming the E2-Ub thioester. Finally, in the presence of ubiquitin-protein ligase E3 (TRAF6, a RING-domain E3), ubiquitin is attached to the target protein (TRAF6 on residue Lysine 124) through an isopeptide bond between the C-terminus of ubiquitin and the epsilon-amino group of a lysine residue in the target protein. In contrast to K-48-linked ubiquitination that leads to the proteosomal degradation of the target protein, K-63-linked polyubiquitin chains act as a scaffold to assemble protein kinase complexes and mediate their activation through proteosome-independent mechanisms. This K63 polyubiquitinated TRAF6 activates the TAK1 kinase complex.
Where:
  ubiquitin = any of RPS27A(1-76), UBA52(1-76), UBB(1-76), UBB(77-152), UBB(153-228), UBC(1-76), UBC(77-152), UBC(153-228), UBC(229-304), UBC(305-380), UBC(381-456), UBC(457-532), UBC(533-608), UBC(609-684)
  p-IRAK2:K63-linked pUb oligo-TRAF6 = complex of p-IRAK2, 3 K63polyUb-TRAF6
  K63polyUb-TRAF6: with ubiquitinylated lysine at 124
PMID: 17135271
Followed by: step 3, step 4

Reaction 3: Activated TRAF6 synthesizes unanchored polyubiquitin chains upon TLR stimulation
ubiquitin => K63polyUb
Location: cytosol
Catalysed by: K63-linked polyUb TRAF6 complexes [endosome membrane], ubiquitin-protein transferase activity (active unit: TRAF6) (EC 6.3.2.19)
Polyubiquitinated TRAF6 (as E3 ubiquitin ligase) generates free K63 -linked polyubiquitin chains that non-covalently associate with ubiquitin receptors of TAB2/TAB3 regulatory proteins of the TAK1 complex, leading to the activation of the TAK1 kinase.
Where:
  K63-linked polyUb TRAF6 complexes = any of p-IRAK2:K63-linked pUb oligo-TRAF6, activated TLR4:TRIF:K63-pUb-TRAF6
  activated TLR4:TRIF:K63-pUb-TRAF6 = complex of TRIF:TRAM:TLR4:LY96:LPS:CD14, K63polyUb-TRAF6
  TRIF:TRAM:TLR4:LY96:LPS:CD14 = complex of 2 TICAM1, TRAM:TLR4:LY96:LPS:CD14
  TRAM:TLR4:LY96:LPS:CD14 = complex of 2 MyrG-p-S16-TICAM2, TLR4:LY96:LPS:CD14
  MyrG-p-S16-TICAM2: with N-myristoylglycine at 2, O-phospho-L-serine at 16
  TLR4:LY96:LPS:CD14 = complex of 2 TLR4:LY96, 2 GPI-N345-CD14, 2 LPS
  TLR4:LY96 = complex of LY96, TLR4
  GPI-N345-CD14: with N-asparaginyl-glycosylphosphatidylinositolethanolamine at 345
  LPS = lipopolysaccharide
PMID: 19675569
Follows, from another pathway: Auto ubiquitination of TRAF6 bound to the activated TLR4 complex (in TRAF6-mediated induction of TAK1 complex within TLR4 complex)
Followed by: step 4

Reaction 4: Activated TRAF6:p-IRAK2 interacts with TAK1 complex upon TLR7/8 or 9 stimulation
3 TAK1 complex [cytosol] + p-IRAK2:K63-linked pUb oligo-TRAF6 [endosome membrane] + 3 K63polyUb [cytosol] => p-IRAK2:K63-linked pUb oligo-TRAF6:free K63 pUb:TAK1 complex [endosome membrane]
TAK1-binding protein 2 (TAB2) and/or TAB3, as part of a complex that also contains TAK1 and TAB1, binds polyubiquitinated TRAF6. The TAB2 and TAB3 regulatory subunits of the TAK1 complex contain C-terminal Npl4 zinc finger (NZF) motifs that recognize with Lys63-pUb chains (Kanayama et al. 2004). The recognition mechanism is specific for Lys63-linked ubiquitin chains (Kulathu Y et al 2009). TAK1 can be activated by unattached Lys63-polyubiquitinated chains when TRAF6 has no detectable polyubiquitination (Xia et al. 2009) and thus the synthesis of these chains by TRAF6 may be the signal transduction mechanism.
As a de-ubiquitinating/de-ISGylating enzyme, severe acute respiratory syndrome coronavirus type 1 (SARS-CoV-1) 1a-encoded papain-like protease (PLPro or nsp3) antagonizes the host type I interferon (IFN) response by removing Lys63-linked ubiquitin chains of TRAF3 and TRAF6 (Li SW et al. 2016).
Where:
  TAK1 complex = complex of TAB2,TAB3, TAB1, MAP3K7
  TAB2,TAB3 = any of TAB2, TAB3
  p-IRAK2:K63-linked pUb oligo-TRAF6:free K63 pUb:TAK1 complex = complex of 3 TAK1 complex, p-IRAK2:K63-linked pUb oligo-TRAF6, 3 K63polyUb
PMID: 19675569, 15327770, 10882101, 27164085
Followed by: step 5

Reaction 5: Auto phosphorylation of TAK1 bound to p-IRAK2:pUb oligo-TRAF6: free K63 pUb:TAB1:TAB2/TAB3 upon TLR7/8 or 9 activation
p-IRAK2:K63-linked pUb oligo-TRAF6:free K63 pUb:TAK1 complex [endosome membrane] + 6 ATP [cytosol] => p-IRAK2:K63-linked pUb oligo-TRAF6:free K63-linked pUb:p-TAK1complex [endosome membrane] + 6 ADP [cytosol]
The TAK1 complex consists of Transforming growth factor-beta (TGFB)-activated kinase (TAK1) and TAK1-binding protein 1 (TAB1), TAB2 and TAB3. TAK1 requires TAB1 for its kinase activity (Shibuya et al. 1996, Sakurai et al. 2000). TAB1 promotes TAK1 autophosphorylation at the kinase activation lobe, probably through an allosteric mechanism (Brown et al. 2005, Ono et al. 2001). The TAK1 complex is regulated by polyubiquitination. Binding of TAB2 and TAB3 to Lys63-linked polyubiquitin chains leads to the activation of TAK1 by an uncertain mechanism. Binding of multiple TAK1 complexes to the same polyubiquitin chain may promote oligomerization of TAK1, facilitating TAK1 autophosphorylation and subsequent activation of its kinase activity (Kishimoto et al. 2000). The binding of TAB2/3 to polyubiquitinated TRAF6 may facilitate polyubiquitination of TAB2/3 by TRAF6 (Ishitani et al. 2003), which might result in conformational changes within the TAK1 complex that lead to TAK1 activation. Another possibility is that TAB2/3 may recruit the IKK complex by binding to ubiquitinated NEMO; polyubiquitin chains may function as a scaffold for higher order signaling complexes that allow interaction between TAK1 and IKK (Kanayama et al. 2004).
Where:
  p-IRAK2:K63-linked pUb oligo-TRAF6:free K63-linked pUb:p-TAK1complex = complex of 3 TAB1, 3 TAB2/3, 3 p-T184,T187-MAP3K7, p-IRAK2:K63-linked pUb oligo-TRAF6, 3 K63polyUb
  TAB2/3 = any of TAB2, TAB3
  p-T184,T187-MAP3K7: with O-phospho-L-threonine at 184, O-phospho-L-threonine at 187
PMID: 16260493, 15327770, 16186825, 10702308, 14633987

Members (15): CD14, IRAK2, LY96, MAP3K7, RPS27A, TAB1, TAB2, TAB3, TICAM1, TICAM2, TLR4, TRAF6, UBA52, UBB, UBC